Curated chemical-gene interactions, Comparative Toxicogenomics Database
Organism: Mus musculus

Interactions in context:
- the compound inhibits the reaction [Tetradecanoylphorbol Acetate promotes the reaction [Bucladesine results in increased expression of JUN protein]] (PMID 18755854)
- the compound inhibits the reaction [Tetradecanoylphorbol Acetate results in increased expression of and results in increased phosphorylation of JUN protein] (PMID 18755854)
- the compound inhibits the reaction [Tetradecanoylphorbol Acetate promotes the reaction [Bucladesine results in increased expression of and results in increased phosphorylation of STAR protein]] (PMID 18755854)
- the compound inhibits the reaction [Tetradecanoylphorbol Acetate results in increased expression of STAR protein] (PMID 18755854)

Compound: GFX 109203x (MeSH C514278)
